Histidine metabolism in an organism that the file does not name
Subsystem of OptFlux repository model iFF708, a genome-scale metabolic model of an organism that the file does not name. It holds 9 reactions.

1. ATP phosphoribosyltransferase
   5-phospho-alpha-D-ribose 1-diphosphate + ATP -> diphosphate + 1-(5-phospho-D-ribosyl)-ATP  (cytosol)

2. Phosphoribosyl-ATP pyrophosphohydrolase
   1-(5-phospho-D-ribosyl)-ATP -> diphosphate + phosphoribosyl-AMP  (cytosol)

3. Phosphoribosyl-AMP cyclohydrolase
   phosphoribosyl-AMP -> 1-(5-phospho-D-ribosyl)-5-[(5-phospho-D-ribosylamino)methylideneamino]imidazole-4-carboxamide  (cytosol)

4. 1-(5-phosphoribosyl)-5-[(5-phosphoribosylamino)methylideneamino] imidazole-4-carboxamide isomerase
   1-(5-phospho-D-ribosyl)-5-[(5-phospho-D-ribosylamino)methylideneamino]imidazole-4-carboxamide -> 5-[(5-phospho-1-deoxy-D-ribulos-1-ylamino)methylideneamino]-1-(5-phospho-D-ribosyl)imidazole-4-carboxamide  (cytosol)

5. Imidazole glycerol phosphate synthase hisHF
   5-[(5-phospho-1-deoxy-D-ribulos-1-ylamino)methylideneamino]-1-(5-phospho-D-ribosyl)imidazole-4-carboxamide + L-glutamine -> L-glutamate + D-erythro-1-(imidazol-4-yl)glycerol 3-phosphate + 5-amino-1-(5-phospho-D-ribosyl)imidazole-4-carboxamide  (cytosol)

6. Imidazoleglycerol-phosphate dehydratase
   D-erythro-1-(imidazol-4-yl)glycerol 3-phosphate -> 3-(imidazol-4-yl)-2-oxopropyl phosphate  (cytosol)

7. Histidinol-phosphate aminotransferase
   3-(imidazol-4-yl)-2-oxopropyl phosphate + L-glutamate -> L-histidinol phosphate + 2-oxoglutarate  (cytosol)

8. Histidinol-phosphatase
   L-histidinol phosphate -> phosphate + L-histidinol  (cytosol)

9. Histidinol dehydrogenase
   2 NAD(+) + L-histidinol -> 2 NADH + L-histidine  (cytosol)